Biotin biosynthesis in Shigella flexneri

Class: Cofactor biosynthesis

Member: 8-amino-7-oxononanoate synthase, gene bioF (SF0726), UniProt Q83S45, EC 2.3.1.47
  6-carboxyhexanoyl-[ACP] + L-alanine + H(+) = (8S)-8-amino-7-oxononanoate + holo-[ACP] + CO2 [RHEA:42288]
  Cofactors: pyridoxal 5'-phosphate
  Function: Catalyzes the decarboxylative condensation of pimeloyl-[acyl-carrier protein] and L-alanine to produce 8-amino-7-oxononanoate (AON), [acyl-carrier protein], and carbon dioxide.
  Evidence for the pathway: by sequence model
Member: Pimeloyl-[acyl-carrier protein] methyl ester esterase, gene bioH (SF3435), UniProt Q83PW0, EC 3.1.1.85
  6-carboxyhexanoyl-[ACP] methyl ester + H2O = 6-carboxyhexanoyl-[ACP] + methanol + H(+) [RHEA:42700]
  Location: Cytoplasm
  Function: The physiological role of BioH is to remove the methyl group introduced by BioC when the pimeloyl moiety is complete. It allows to synthesize pimeloyl-ACP via the fatty acid synthetic pathway through the hydrolysis of the ester bonds of pimeloyl-ACP esters.
  Evidence for the pathway: by sequence model
Member: Enoyl-[acyl-carrier-protein] reductase [NADH] FabI, gene fabI (SF1293), UniProt P0AEK6, EC 1.3.1.9
  a 2,3-saturated acyl-[ACP] + NAD(+) = a (2E)-enoyl-[ACP] + NADH + H(+) [RHEA:10240]

Sub-pathway: biotin from 7,8-diaminononanoate
Step 2 of 2: Biotin synthase, gene bioB (SF0724), UniProt Q83S46, EC 2.8.1.6
  (4R,5S)-dethiobiotin + (sulfur carrier)-SH + 2 reduced [2Fe-2S]-[ferredoxin] + 2 S-adenosyl-L-methionine = (sulfur carrier)-H + biotin + 2 5'-deoxyadenosine + 2 L-methionine + 2 oxidized [2Fe-2S]-[ferredoxin] [RHEA:22060]
  Cofactors: [4Fe-4S] cluster, [2Fe-2S] cluster
  Function: Catalyzes the conversion of dethiobiotin (DTB) to biotin by the insertion of a sulfur atom into dethiobiotin via a radical-based mechanism.
  Evidence for the pathway: by sequence model
